Text mining of the figure suggests these Homo sapiens genes: CIC, ETV1, CCND1, CCND2, DUX4, ATXN10, ATXN1L
Text mining of the figure suggests these Mus musculus genes: ras, Cic, Etv1, Ccnd1, Ccnd2, Atxn10, Atxn1l

Caption: Molecular pathways around CIC in cancer. (a) Upregulation of downstream genes are achieved at the physiological level (top), CIC mutations (middle), or CIC fusion (bottom) at various levels. (b) Relationship between inhibitory drugs in the receptor tyrosine kinase (RTK)/RAS/MAPK pathway and the ataxin 1 like (ATXN1L)/CIC axis. Mutations within the pathway downregulate CIC (i), and tyrosine kinase inhibitors (TKI) and trametinib inhibit the downregulation (ii). When expression of ATXN1L or CIC is significantly reduced, the effects are cancelled (iii).
Paper: A double‐edged sword: The world according to Capicua in cancer. Miwa Tanaka, et al. Cancer Sci. 2017 Dec;108(12):2319-2325. PMC5715262, F3
Pathway figure: Molecular pathways around CIC in cancer
